# hsa-mir-708-3p
Type: microRNA
Organism: Homo sapiens
Identifier: URS000049EEDF_9606

Targets:
1. hsa-mir-708-3p (microRNA) represses the expression of ADAM17 by post transcriptional regulation. PMID 29869625